Davis-Wells syndrome
KEGG disease H03071
Category: Congenital malformation

Davis-Wells syndrome (DVWS) is a novel neurodevelopmental syndrome characterized by facial dysmorphism and multisystem congenital abnormalities. It has been reported that biallelic loss-of-function mutations in CACHD1 cause this syndrome. CACHD1 encodes a protein that interacts directly with voltage-gated calcium channels.

[Genes]
- CACHD1 (cache domain containing 1)

[Classification]
- Human diseases in ICD-11 classification > 20 Developmental anomalies > LD90  Conditions with disorders of intellectual development as a relevant clinical feature

[Cross-references]
- ICD-11: LD90.Y
- OMIM: 621566

[References]
- Scala M et al. Biallelic loss-of-function variants in CACHD1 cause a novel neurodevelopmental syndrome with facial dysmorphism and multisystem congenital abnormalities. Genet Med 26:101057 (2024) doi:10.1016/j.gim.2023.101057
